Organism: Homo sapiens
Category: Metabolite Pathway / Drug Action

## Summary
Alimemazine is an antihistamine agent used to prevent and relieve allergic conditions which cause pruritus and other allergic skin conditions, including urticaria. H1-antihistamines interfere with the agonist action of histamine at the H1 receptor and are administered to attenuate inflammatory process in order to treat conditions such as allergic rhinitis, allergic conjunctivitis, and urticaria. H1-antihistamines act on H1 receptors in T-cells to inhibit the immune response, in blood vessels to constrict dilated blood vessels, and in smooth muscles of lungs and intestines to relax those muscles. H1-antihistamines interfere with the agonist action of histamine at the H1 receptor and are administered to attenuate inflammatory process in order to treat conditions such as allergic rhinitis, allergic conjunctivitis, and urticaria. H1-antihistamines act on H1 receptors in T-cells to inhibit the immune response, in blood vessels to constrict dilated blood vessels, and in smooth muscles of lungs and intestines to relax those muscles. Allergies causes blood vessel dilation which causes swelling (edema) and fluid leakage. Alimemazine also inhibits the H1 histamine receptor on bronchiole smooth muscle myocytes. This normally activates the Gq signalling cascade which activates phospholipase C which catalyzes the production of Inositol 1,4,5-trisphosphate (IP3) and Diacylglycerol (DAG). Because of the inhibition, IP3 doesn't activate the release of calcium from the sarcoplasmic reticulum, and DAG doesn't activate the release of calcium into the cytosol of the endothelial cell. This causes a low concentration of calcium in the cytosol, and it, therefore, cannot bind to calmodulin.Calcium bound calmodulin is required for the activation of myosin light chain kinase. This prevents the phosphorylation of myosin light chain 3, causing an accumulation of myosin light chain 3. This causes muscle relaxation, opening up the bronchioles in the lungs, making breathing easier.

## Proteins
Protein kinase C alpha type (PRKCA, P17252); Myosin light chain kinase, smooth muscle (MYLK, Q15746); Histamine H1 receptor (HRH1, P35367); Voltage-dependent P/Q-type calcium channel subunit alpha-1A (CACNA1A, O00555); Voltage-dependent L-type calcium channel subunit beta-1 (CACNB1, Q02641); Voltage-dependent calcium channel subunit alpha-2/delta-2 (CACNA2D2, Q9NY47); Inositol 1,4,5-trisphosphate receptor type 1 (ITPR1, Q14643); Myosin light chain 3 (MYL3, P08590); Calmodulin-1 (CALM1, P0DP23); Phospholipase; Calmodulin; Kinase

## Genes in the diagram
GNAQ, PLCB1, PPP1CB

## Compounds and other labels in the diagram
Alimemazine; Calcium; diacylglycerol; Histamine; Inhibition; Inositol 1,4,5-trisphosphate; Magnesium; Manganese; Phosphatidylinositol 4,5-bisphosphate; Protein

## References
PMID 29126136, PMID 17139284, PMID 17016423, PMID 6387510, PMID 6385987, PMID 7925473, PMID 12508121, PMID 3417683, PMID 3357795, PMID 2789520, PMID 11118617, PMID 10760467, PMID 9628581, PMID 10198165

Pathway: Alimemazine H1 Antihistamine Smooth Muscle Relaxation Action Pathway (SMP0174905, PW176591)